A biosynthetic gene cluster
Organism: Aspergillus nidulans FGSC A4 (NCBI taxon 227321)
Biosynthetic class: terpene
Locus: BN001307.1, positions 1224169-1233265
Annotation: completeness unknown, quality questionable.

Genes, in cluster order
- ANIA_01591 (CBF85175.1): conserved hypothetical protein
- ANIA_01592 (CBF85177.1): conserved hypothetical protein. predicted role: biosynthetic, additional
- ANIA_01593 (CBF85179.1): conserved hypothetical protein

References: PMID 22506079, PMID 27098256

This cluster makes pimara-8(14),15-diene (MIBiG BGC0000673).

Compounds
- pimara-8(14),15-diene: C20H32, 272.2504 Da; SMILES CC1(C)CCC[C@]2(C)C3CC[C@@](C)(C=C)C=C3CC[C@@H]12; database ids npatlas:NPA02689